Disease: Branchial arch abnormalities, choanal atresia, athelia, hearing loss, and hypothyroidism syndrome
KEGG disease H02943
Category: Congenital malformation

Branchial arch abnormalities, choanal atresia, athelia, hearing loss, and hypothyroidism syndrome (BCAHH) is a novel multiple malformations syndrome caused by missense mutations in KMT2D. KMT2D encodes a protein that catalyzes the methylation of the lysine 4 on histone 3 (H3K4) in a multiprotein complex. Although many KMT2D variants have been reported in the literature in individuals with Kabuki syndrome type 1, BCAHH is clinically and epigenetically distinct from Kabuki syndrome.

## Genes
- KMT2D (lysine methyltransferase 2D)

## Classification
- Human diseases in ICD-11 classification > 20 Developmental anomalies > Multiple developmental anomalies or syndromes > LD2F  Syndromes with multiple structural anomalies, without predominant body system involvement

## Cross-references
- ICD-11: LD2F.1Y
- OMIM: 620186

## References
- Cuvertino S et al. A restricted spectrum of missense KMT2D variants cause a multiple malformations disorder distinct from Kabuki syndrome. Genet Med 22:867-877 (2020) doi:10.1038/s41436-019-0743-3
- Baldridge D et al. Phenotypic expansion of KMT2D-related disorder: Beyond Kabuki syndrome. Am J Med Genet A 182:1053-1065 (2020) doi:10.1002/ajmg.a.61518
